Reaction: L-Dihydroorotate + 2,6-Dichloroindophenol <-> Orotate + Reduced 2,6-dichlorophenolindophenol (SABIO-RK)

Bacillus subtilis: dihydroorotate dehydrogenase (quinone) (EC 1.3.5.2).
  L-Dihydroorotate + 2,6-Dichloroindophenol => Orotate + Reduced 2,6-dichlorophenolindophenol; recombinant; pH 8, 22 °C; concentration(2,6-Dichloroindophenol) 5e-05 M, kcat/Km(L-Dihydroorotate) 1.65e+06 M^-1 s^-1, concentration(L-Dihydroorotate) 0 to 0.0033 M, Km(L-Dihydroorotate) 2.7e-05 ± 2.9e-06 M, Vmax 0.0003533 ± 8.333e-06 mol s^-1 g^-1
  L-Dihydroorotate + 2,6-Dichloroindophenol => Orotate + Reduced 2,6-dichlorophenolindophenol; recombinant; pH 8, 22 °C; concentration(L-Dihydroorotate) 0 to 0.0033 M, concentration(2,6-Dichloroindophenol) 5e-05 M, Vmax 6.95e-05 ± 4.5e-06 mol s^-1 g^-1, Km(L-Dihydroorotate) 0.000971 ± 0.000153 M, kcat/Km(L-Dihydroorotate) 3600 M^-1 s^-1
  L-Dihydroorotate + 2,6-Dichloroindophenol => Reduced 2,6-dichlorophenolindophenol + Orotate; rate law Competitive product inhibition; recombinant; pH 8, 22 °C; concentration(L-Dihydroorotate) 0 to 0.0033 M, Ki(Orotate) 0.001 ± 0.0003 M, concentration(2,6-Dichloroindophenol) 5e-05 M
  2,6-Dichloroindophenol + L-Dihydroorotate => Reduced 2,6-dichlorophenolindophenol + Orotate; rate law Competitive product inhibition; recombinant; pH 8, 22 °C; concentration(2,6-Dichloroindophenol) 5e-05 M, Ki(Orotate) 2.06e-05 ± 3.15e-06 M, concentration(L-Dihydroorotate) 0 to 0.0033 M
Candida albicans: dihydroorotate dehydrogenase (quinone) (EC 1.3.5.2), URA9 (Q874I4). Source: Biochemical characterization of recombinant dihydroorotate dehydrogenase from the opportunistic pathogenic yeast Candida albicans (PMID 16774642).
  L-Dihydroorotate + 2,6-Dichloroindophenol => Reduced 2,6-dichlorophenolindophenol + Orotate; rate law Michaelis-Menten; recombinant; pH 8, 30 °C; Km(2,6-Dichloroindophenol) 0.000122 ± 1.3e-05 M, concentration(L-Dihydroorotate) 0.001 M, kcat/Km(2,6-Dichloroindophenol) 1700 M^-1 s^-1, concentration(2,6-Dichloroindophenol) 0 to 0.0002 M, kcat 2.1 s^-1, Vmax 0.0001 ± 1.667e-05 katal g^-1
  2,6-Dichloroindophenol + L-Dihydroorotate => Reduced 2,6-dichlorophenolindophenol + Orotate
Escherichia coli: dihydroorotate dehydrogenase (fumarate) (EC 1.3.98.1). Source: The activity of Escherichia coli dihydroorotate dehydrogenase is dependent on a conserved loop identified by sequence homology, mutagenesis, and limited proteolysis (PMID 10074342).
  2,6-Dichloroindophenol + L-Dihydroorotate => Reduced 2,6-dichlorophenolindophenol + Orotate; cofactor Riboflavin-5-phosphate; rate law Ping Pong; recombinant; pH 8, 37 °C; concentration(2,6-Dichloroindophenol) 1e-05 to 6e-05 M, concentration(unknown compound) 1e-09 to 2e-07 M, Km(2,6-Dichloroindophenol) 3.02e-05 ± 2.2e-06 M, concentration(L-Dihydroorotate) 0.0002 M, Vmax 0.0015 ± 8.333e-05 mol s^-1 g^-1
  2,6-Dichloroindophenol + L-Dihydroorotate => Orotate + Reduced 2,6-dichlorophenolindophenol; cofactor Riboflavin-5-phosphate
  L-Dihydroorotate + 2,6-Dichloroindophenol => Reduced 2,6-dichlorophenolindophenol + Orotate; cofactor Riboflavin-5-phosphate; rate law Ping Pong; recombinant; pH 8, 25 °C; concentration(2,6-Dichloroindophenol) 1e-05 to 6e-05 M, concentration(unknown compound) 1e-09 to 2e-07 M, concentration(L-Dihydroorotate) 0.001 M, Km(2,6-Dichloroindophenol) 1.46e-05 ± 1.8e-06 M
  L-Dihydroorotate + 2,6-Dichloroindophenol => Reduced 2,6-dichlorophenolindophenol + Orotate; cofactor Riboflavin-5-phosphate; specific enz. activity 0.0003667 ± 4.333e-05 mol s^-1 g^-1, concentration(2,6-Dichloroindophenol) 2e-05 M, concentration(L-Dihydroorotate) 0.0005 M
Lactococcus lactis: dihydroorotate dehydrogenase (fumarate) (EC 1.3.98.1). Source: The activity of Escherichia coli dihydroorotate dehydrogenase is dependent on a conserved loop identified by sequence homology, mutagenesis, and limited proteolysis (PMID 10074342).
  2,6-Dichloroindophenol + L-Dihydroorotate => Reduced 2,6-dichlorophenolindophenol + Orotate; cofactor Riboflavin-5-phosphate
Rattus norvegicus: dihydroorotate dehydrogenase (fumarate) (EC 1.3.98.1).
  L-Dihydroorotate + 2,6-Dichloroindophenol => Orotate + Reduced 2,6-dichlorophenolindophenol; rate law Inhibition; pH 7.1, 23 °C; concentration(L-Dihydroorotate) 6.66e-06 to 6.6e-05 M, concentration(Thenoyltrifluoroacetone) 1e-05 M, Ki(Thenoyltrifluoroacetone) 2e-05 M, concentration(2,6-Dichloroindophenol) 4.3e-05 M, concentration(unknown compound) 0.01 mg/ml
  2,6-Dichloroindophenol + L-Dihydroorotate => Reduced 2,6-dichlorophenolindophenol + Orotate; pH 7.1, 23 °C; Km(2,6-Dichloroindophenol) 1.7e-05 M
  L-Dihydroorotate + 2,6-Dichloroindophenol => Orotate + Reduced 2,6-dichlorophenolindophenol; pH 7.8, 23 °C; Km(2,6-Dichloroindophenol) 5.8e-06 M
  2,6-Dichloroindophenol + L-Dihydroorotate => Reduced 2,6-dichlorophenolindophenol + Orotate; pH 7.1, 37 °C; Km(L-Dihydroorotate) 7.7e-06 M